Reactions and enzymes of one metabolic pathway
1. ent-kaurene + dioxygen + reduced [NADPH-hemoprotein reductase] = ent-kaurenol + H2O + oxidized [NADPH-hemoprotein reductase]
   enzyme: ent-kaurene oxidase (EC 1.14.13.78)
   note: Requires cytochrome P450. Catalyzes three successive oxidations of the 4-methyl group of ent-kaurene giving kaurenoic acid.; natural substrates, generic, protein
   ids: MetaCyc 1.14.13.78-RXN
2. ent-kaur-16-en-19-oate + reduced [NADPH-hemoprotein reductase] + dioxygen = steviol + oxidized [NADPH-hemoprotein reductase] + H2O
   enzyme:  (EC 1.14.14.M48)
   note: natural substrates, generic, protein
   ids: MetaCyc RXN-13510
3. ent-kaurenol + reduced [NADPH-hemoprotein reductase] + dioxygen = ent-kaurenal + oxidized [NADPH-hemoprotein reductase] + H2O
   enzyme: no enzyme assigned
   note: This reaction is considered a second official reaction for EC 1.14.13.78. It is not marked as official due to a limitation in Pathway Tools, which permits only one official reaction per EC number. ; natural substrates, generic, protein
   ids: MetaCyc RXN-5242
4. ent-kaurenal + reduced [NADPH-hemoprotein reductase] + dioxygen = ent-kaur-16-en-19-oate + oxidized [NADPH-hemoprotein reductase] + H2O + H+
   enzyme: no enzyme assigned
   note: natural substrates, generic, protein
   ids: MetaCyc RXN-7580
Gene names in square brackets are Swiss-Prot proteins with that EC number.

Pathway: steviol biosynthesis (MetaCyc pathway; reactions matched in BKMS-react)